triethylamine
Calyptocephallela gayi, Comparative Toxicogenomics Database, MeSH C016162

Effects on cell and tissue processes:
- [[[isovaleric acid co-treated with Pyrazines co-treated with triethylamine] results in decreased voltage-gated monoatomic ion channel activity] which results in increased negative regulation of monoatomic ion transmembrane transport] which affects action potential, in Olfactory Receptor Neurons, Cells, Cultured (PMID 10600760)
- [[isovaleric acid co-treated with Pyrazines co-treated with triethylamine] results in decreased ligand-gated monoatomic ion channel activity] which results in decreased detection of chemical stimulus involved in sensory perception, in Olfactory Receptor Neurons, Cells, Cultured (PMID 10600760)
- [isovaleric acid co-treated with Pyrazines co-treated with triethylamine] results in decreased ligand-gated monoatomic ion channel activity, in Olfactory Receptor Neurons, Cells, Cultured (PMID 10600760)
- [[isovaleric acid co-treated with Pyrazines co-treated with triethylamine] results in decreased voltage-gated monoatomic ion channel activity] which results in increased negative regulation of monoatomic ion transmembrane transport, in Olfactory Receptor Neurons, Cells, Cultured (PMID 10600760)
- [isovaleric acid co-treated with Pyrazines co-treated with triethylamine] results in decreased voltage-gated monoatomic ion channel activity, in Olfactory Receptor Neurons, Cells, Cultured (PMID 10600760)
